Pathway figure: A possible signaling pathway involved in opioid- and KATP channel-induced cardioprotection
Paper: Mechanisms Involved in Exercise-Induced Cardioprotection: A Systematic Review. Juliana Pereira Borges, et al. Arq Bras Cardiol. 2015 Jul;105(1):71-81. PMC4523290, F2
Text mining of the figure suggests these Homo sapiens genes: GNAT1, GNAO1, PRKCQ, GNAI3, PRKCH, PRKCZ, PRKD3, GNAI2, GNAT2, PRKCI, GNAZ, PRKCA, PRKCB, GNAT3, PRKCD, GNAI1, PRKCG, PRKCE

Caption: Schematic diagram of a possible signaling pathway involved in opioid- and KATP channel-induced cardioprotection
